xanthine phosphoribosyltransferase
Rhea reaction RHEA:10800 (part 2 of 2)

Enzyme classification: EC 2.4.2.22, xanthine phosphoribosyltransferase
Equation: XMP + diphosphate = xanthine + 5-phospho-alpha-D-ribose 1-diphosphate
Left side:
- XMP [5'-xanthylate(2−)]: CHEBI:57464; formula C10H11N4O9P, charge -2; SMILES O=c1[nH]c(=O)c2ncn([C@@H]3O[C@H](COP(=O)([O-])[O-])[C@@H](O)[C@H]3O)c2[nH]1
- diphosphate [diphosphate(3−)]: CHEBI:33019; formula HO7P2, charge -3; SMILES O=P([O-])([O-])OP(=O)([O-])O
Right side:
- xanthine [9H-xanthine]: CHEBI:17712; formula C5H4N4O2, charge 0; SMILES O=c1[nH]c(=O)c2nc[nH]c2[nH]1
- 5-phospho-alpha-D-ribose 1-diphosphate [5-O-phosphonato-α-D-ribofuranosyl diphosphate(5−)]: CHEBI:58017; formula C5H8O14P3, charge -5; SMILES O=P([O-])([O-])OC[C@H]1O[C@H](OP(=O)([O-])OP(=O)([O-])[O-])[C@H](O)[C@@H]1O
Reaction SMILES (left to right): O=C1NC(=O)C2=C(N1)N([C@@H]1O[C@H](COP(=O)([O-])[O-])[C@@H](O)[C@H]1O)C=N2.O=P([O-])([O-])OP(=O)([O-])O>>O=C1NC(=O)C2=C(NC=N2)N1.O=P([O-])([O-])OC[C@H]1O[C@H](OP(=O)([O-])OP(=O)([O-])[O-])[C@H](O)[C@@H]1O
Status: approved, chemically balanced.
Gene Ontology function: GO:0000310 xanthine phosphoribosyltransferase activity
Cross-references: EcoCyc XANPRIBOSYLTRAN-RXN; MetaCyc XANPRIBOSYLTRAN-RXN; KEGG R02142

- Limosilactobacillus fermentum (strain NBRC 3956 / LMG 18251) (Lactobacillus fermentum): xpt, Xanthine phosphoribosyltransferase (B2GDT2; by sequence model)
- Limosilactobacillus reuteri (strain DSM 20016) (Lactobacillus reuteri): xpt, Xanthine phosphoribosyltransferase (A5VLG9; by sequence model)
- Limosilactobacillus reuteri subsp. reuteri (strain JCM 1112) (Lactobacillus reuteri): xpt, Xanthine phosphoribosyltransferase (B2G8U2; by sequence model)
- Listeria innocua serovar 6a (strain ATCC BAA-680 / CLIP 11262): xpt, Xanthine phosphoribosyltransferase (Q92AC4; by sequence model)
- Listeria monocytogenes serotype 4b (strain CLIP80459): xpt, Xanthine phosphoribosyltransferase (C1KWI4; by sequence model)
- Listeria monocytogenes serotype 4b (strain F2365): xpt, Xanthine phosphoribosyltransferase (Q71YD1; by sequence model)
- Listeria monocytogenes serovar 1/2a (strain ATCC BAA-679 / EGD-e): xpt, Xanthine phosphoribosyltransferase (Q8Y617; by sequence model)
- Listeria welshimeri serovar 6b (strain ATCC 35897 / DSM 20650 / CCUG 15529 / CIP 8149 / NCTC 11857 / SLCC 5334 / V8): xpt, Xanthine phosphoribosyltransferase (A0AJZ0; by sequence model)
- Macrococcoides caseolyticum (strain JCSC5402) (Macrococcus caseolyticus): xpt, Xanthine phosphoribosyltransferase (B9E8Y3; by sequence model)
- Mannheimia succiniciproducens (strain KCTC 0769BP / MBEL55E): gpt, Xanthine-guanine phosphoribosyltransferase (Q65QN6; physiological direction right-to-left; by sequence model)
- Mesorhizobium japonicum (strain LMG 29417 / CECT 9101 / MAFF 303099) (Mesorhizobium loti (strain MAFF 303099)): gpt, Xanthine-guanine phosphoribosyltransferase (Q98NH3; physiological direction right-to-left; by sequence model)
- Moorella thermoacetica (strain ATCC 39073 / JCM 9320): xpt, Xanthine phosphoribosyltransferase (Q2RKK1; by sequence model)
- Nitratidesulfovibrio vulgaris (strain ATCC 29579 / DSM 644 / CCUG 34227 / NCIMB 8303 / VKM B-1760 / Hildenborough) (Desulfovibrio vulgaris): gpt, Xanthine-guanine phosphoribosyltransferase (Q72D63; physiological direction right-to-left; by sequence model)
- Nitratidesulfovibrio vulgaris (strain DP4) (Desulfovibrio vulgaris): gpt, Xanthine-guanine phosphoribosyltransferase (A1VES8; physiological direction right-to-left; by sequence model)
- Nitrobacter hamburgensis (strain DSM 10229 / NCIMB 13809 / X14): gpt, Xanthine-guanine phosphoribosyltransferase (Q1QK75; physiological direction right-to-left; by sequence model)
- Nitrobacter winogradskyi (strain ATCC 25391 / DSM 10237 / CIP 104748 / NCIMB 11846 / Nb-255): gpt, Xanthine-guanine phosphoribosyltransferase (Q3SQJ9; physiological direction right-to-left; by sequence model)
- Oceanobacillus iheyensis (strain DSM 14371 / CIP 107618 / JCM 11309 / KCTC 3954 / HTE831): xpt, Xanthine phosphoribosyltransferase (Q8CUP6; by sequence model)
- Oenococcus oeni (strain ATCC BAA-331 / PSU-1): xpt, Xanthine phosphoribosyltransferase (Q04GD7; by sequence model)
- Oleidesulfovibrio alaskensis (strain ATCC BAA-1058 / DSM 17464 / G20) (Desulfovibrio alaskensis): gpt, Xanthine-guanine phosphoribosyltransferase (Q311U1; physiological direction right-to-left; by sequence model)
- Parabacteroides distasonis (strain ATCC 8503 / DSM 20701 / CIP 104284 / JCM 5825 / NCTC 11152): xpt, Xanthine phosphoribosyltransferase (A6LC43; by sequence model)
- Pasteurella multocida (strain Pm70): gpt, Xanthine-guanine phosphoribosyltransferase (Q9CL73; physiological direction right-to-left; by sequence model)
- Pectobacterium atrosepticum (strain SCRI 1043 / ATCC BAA-672) (Erwinia carotovora subsp. atroseptica): gpt, Xanthine-guanine phosphoribosyltransferase (Q6D1I0; physiological direction right-to-left; by sequence model)
- Pectobacterium carotovorum subsp. carotovorum (strain PC1): gpt, Xanthine-guanine phosphoribosyltransferase (C6DCY0; physiological direction right-to-left; by sequence model)
- Pediococcus pentosaceus (strain ATCC 25745 / CCUG 21536 / LMG 10740 / 183-1w): xpt, Xanthine phosphoribosyltransferase (Q03EG0; by sequence model)
- Phocaeicola vulgatus (strain ATCC 8482 / DSM 1447 / JCM 5826 / CCUG 4940 / NBRC 14291 / NCTC 11154) (Bacteroides vulgatus): xpt, Xanthine phosphoribosyltransferase (A6L3C5; by sequence model)
- Photobacterium profundum (strain SS9): gpt, Xanthine-guanine phosphoribosyltransferase (Q6LTX6; physiological direction right-to-left; by sequence model)
- Photorhabdus laumondii subsp. laumondii (strain DSM 15139 / CIP 105565 / TT01) (Photorhabdus luminescens subsp. laumondii): gpt, Xanthine-guanine phosphoribosyltransferase (Q7N7B4; physiological direction right-to-left; by sequence model)
- Plasmodium falciparum (isolate FCR-3 / Gambia): LACZ, Hypoxanthine-guanine-xanthine phosphoribosyltransferase (P20035; physiological direction right-to-left; by similarity)
- Plasmodium falciparum (isolate K1 / Thailand): LACZ, Hypoxanthine-guanine-xanthine phosphoribosyltransferase (P07833; physiological direction right-to-left; by similarity)
- Porphyromonas gingivalis (strain ATCC 33277 / DSM 20709 / CIP 103683 / JCM 12257 / NCTC 11834 / 2561): xpt, Xanthine phosphoribosyltransferase (B2RH69; by sequence model)
- Porphyromonas gingivalis (strain ATCC BAA-308 / W83): xpt, Xanthine phosphoribosyltransferase (Q7MT44; by sequence model)
- Proteus mirabilis (strain HI4320): gpt, Xanthine-guanine phosphoribosyltransferase (B4EUU7; physiological direction right-to-left; by sequence model)
- Pseudomonas aeruginosa (strain ATCC 15692 / DSM 22644 / CIP 104116 / JCM 14847 / LMG 12228 / 1C / PRS 101 / PAO1): xpt, Xanthine phosphoribosyltransferase (Q9HTQ6; by sequence model)
- Pseudomonas aeruginosa (strain LESB58): xpt, Xanthine phosphoribosyltransferase (B7V5I9; by sequence model)
- Pseudomonas aeruginosa (strain UCBPP-PA14): xpt, Xanthine phosphoribosyltransferase (Q02E64; by sequence model)
- Pseudomonas entomophila (strain DSM 28517 / CCUG 61470 / CECT 7985 / L48): xpt, Xanthine phosphoribosyltransferase (Q1I2W1; by sequence model)
- Pseudomonas fluorescens (strain ATCC BAA-477 / NRRL B-23932 / Pf-5): xpt, Xanthine phosphoribosyltransferase (Q4K3U3; by sequence model)
- Pseudomonas fluorescens (strain Pf0-1): xpt, Xanthine phosphoribosyltransferase (Q3K4P7; by sequence model)
- Pseudomonas fluorescens (strain SBW25): xpt, Xanthine phosphoribosyltransferase (C3K452; by sequence model)
- Pseudomonas paraeruginosa (strain DSM 24068 / PA7) (Pseudomonas aeruginosa (strain PA7)): xpt, Xanthine phosphoribosyltransferase (A6VEA3; by sequence model)
- Pseudomonas putida (strain ATCC 47054 / DSM 6125 / CFBP 8728 / NCIMB 11950 / KT2440): xpt, Xanthine phosphoribosyltransferase (Q88CB6; by sequence model)
- Pseudomonas putida (strain ATCC 700007 / DSM 6899 / JCM 31910 / BCRC 17059 / LMG 24140 / F1): xpt, Xanthine phosphoribosyltransferase (A5WAY3; by sequence model)
- Pseudomonas putida (strain GB-1): xpt, Xanthine phosphoribosyltransferase (B0KQ69; by sequence model)
- Pseudomonas savastanoi pv. phaseolicola (strain 1448A / Race 6) (Pseudomonas syringae pv. phaseolicola (strain 1448A / Race 6)): xpt, Xanthine phosphoribosyltransferase (Q48QC3; by sequence model)
- Pseudomonas syringae pv. syringae (strain B728a): xpt, Xanthine phosphoribosyltransferase (Q500M2; by sequence model)
- Pseudomonas syringae pv. tomato (strain ATCC BAA-871 / DC3000): xpt, Xanthine phosphoribosyltransferase (Q88BA5; by sequence model)
- Rhizobium etli (strain ATCC 51251 / DSM 11541 / JCM 21823 / NBRC 15573 / CFN 42): gpt, Xanthine-guanine phosphoribosyltransferase (Q2K9D7; physiological direction right-to-left; by sequence model)
- Rhizobium johnstonii (strain DSM 114642 / LMG 32736 / 3841) (Rhizobium leguminosarum bv. viciae): gpt, Xanthine-guanine phosphoribosyltransferase (Q1MHW9; physiological direction right-to-left; by sequence model)
- Rhizobium meliloti (strain 1021) (Ensifer meliloti) (Sinorhizobium meliloti): gpt, Xanthine-guanine phosphoribosyltransferase (Q92PU1; physiological direction right-to-left; by sequence model)
- Rhodopseudomonas palustris (strain ATCC BAA-98 / CGA009): gpt, Xanthine-guanine phosphoribosyltransferase (Q6N7S7; physiological direction right-to-left; by sequence model)
- Rhodopseudomonas palustris (strain BisB18): gpt, Xanthine-guanine phosphoribosyltransferase (Q212I9; physiological direction right-to-left; by sequence model)
- Rhodopseudomonas palustris (strain BisB5): gpt, Xanthine-guanine phosphoribosyltransferase (Q138L1; physiological direction right-to-left; by sequence model)
- Rhodopseudomonas palustris (strain HaA2): gpt, Xanthine-guanine phosphoribosyltransferase (Q2IV51; physiological direction right-to-left; by sequence model)
- Roseobacter denitrificans (strain ATCC 33942 / OCh 114) (Erythrobacter sp. (strain OCh 114)) (Roseobacter denitrificans): gpt, Xanthine-guanine phosphoribosyltransferase (Q163Y8; physiological direction right-to-left; by sequence model)
- Ruegeria pomeroyi (strain ATCC 700808 / DSM 15171 / DSS-3) (Silicibacter pomeroyi): gpt, Xanthine-guanine phosphoribosyltransferase (Q5LRI5; physiological direction right-to-left; by sequence model)
- Ruegeria sp. (strain TM1040) (Silicibacter sp.): gpt, Xanthine-guanine phosphoribosyltransferase (Q1GHI7; physiological direction right-to-left; by sequence model)
- Ruminiclostridium cellulolyticum (strain ATCC 35319 / DSM 5812 / JCM 6584 / H10) (Clostridium cellulolyticum): xpt, Xanthine phosphoribosyltransferase (B8I1G1; by sequence model)
- Salmonella agona (strain SL483): gpt, Xanthine-guanine phosphoribosyltransferase (B5EWK0; physiological direction right-to-left; by sequence model)
- Salmonella arizonae (strain ATCC BAA-731 / CDC346-86 / RSK2980): gpt, Xanthine-guanine phosphoribosyltransferase (A9MNR9; physiological direction right-to-left; by sequence model)
- Salmonella choleraesuis (strain SC-B67): gpt, Xanthine-guanine phosphoribosyltransferase (Q57ST7; physiological direction right-to-left; by sequence model)
- Salmonella dublin (strain CT_02021853): gpt, Xanthine-guanine phosphoribosyltransferase (B5FJW9; physiological direction right-to-left; by sequence model)
- Salmonella enteritidis PT4 (strain P125109): gpt, Xanthine-guanine phosphoribosyltransferase (B5R4S1; physiological direction right-to-left; by sequence model)
- Salmonella gallinarum (strain 287/91 / NCTC 13346): gpt, Xanthine-guanine phosphoribosyltransferase (B5R5R4; physiological direction right-to-left; by sequence model)
- Salmonella heidelberg (strain SL476): gpt, Xanthine-guanine phosphoribosyltransferase (B4T7Q0; physiological direction right-to-left; by sequence model)
- Salmonella newport (strain SL254): gpt, Xanthine-guanine phosphoribosyltransferase (B4SVV9; physiological direction right-to-left; by sequence model)
- Salmonella paratyphi A (strain AKU_12601): gpt, Xanthine-guanine phosphoribosyltransferase (B5BDQ2; physiological direction right-to-left; by sequence model)
- Salmonella paratyphi A (strain ATCC 9150 / SARB42): gpt, Xanthine-guanine phosphoribosyltransferase (Q5PF80; physiological direction right-to-left; by sequence model)
- Salmonella paratyphi B (strain ATCC BAA-1250 / SPB7): gpt, Xanthine-guanine phosphoribosyltransferase (A9MY09; physiological direction right-to-left; by sequence model)
- Salmonella paratyphi C (strain RKS4594): gpt, Xanthine-guanine phosphoribosyltransferase (C0Q6T6; physiological direction right-to-left; by sequence model)
- Salmonella schwarzengrund (strain CVM19633): gpt, Xanthine-guanine phosphoribosyltransferase (B4TZ85; physiological direction right-to-left; by sequence model)
- Salmonella typhi: gpt, Xanthine-guanine phosphoribosyltransferase (P0A278; physiological direction right-to-left; by sequence model)
- Salmonella typhimurium (strain LT2 / SGSC1412 / ATCC 700720): gpt, Xanthine-guanine phosphoribosyltransferase (P0A277; physiological direction right-to-left; by sequence model)
- Serratia proteamaculans (strain 568): gpt, Xanthine-guanine phosphoribosyltransferase (A8GAD0; physiological direction right-to-left; by sequence model)
- Shigella boydii serotype 18 (strain CDC 3083-94 / BS512): gpt, Xanthine-guanine phosphoribosyltransferase (B2U3S9; physiological direction right-to-left; by sequence model)
- Shigella boydii serotype 4 (strain Sb227): gpt, Xanthine-guanine phosphoribosyltransferase (Q325P8; physiological direction right-to-left; by sequence model)
- Shigella dysenteriae serotype 1 (strain Sd197): gpt, Xanthine-guanine phosphoribosyltransferase (Q32J21; physiological direction right-to-left; by sequence model)
- Shigella flexneri: gpt, Xanthine-guanine phosphoribosyltransferase (P0A9M7; physiological direction right-to-left; by sequence model)
- Shigella flexneri serotype 5b (strain 8401): gpt, Xanthine-guanine phosphoribosyltransferase (Q0T7Q9; physiological direction right-to-left; by sequence model)
- Shigella sonnei (strain Ss046): gpt, Xanthine-guanine phosphoribosyltransferase (Q3Z599; physiological direction right-to-left; by sequence model)
- Shouchella clausii (strain KSM-K16) (Alkalihalobacillus clausii): xpt, Xanthine phosphoribosyltransferase (Q5WI27; by sequence model)
- Sinorhizobium medicae (strain WSM419) (Ensifer medicae): gpt, Xanthine-guanine phosphoribosyltransferase (A6U9A2; physiological direction right-to-left; by sequence model)
- Sodalis glossinidius (strain morsitans): gpt, Xanthine-guanine phosphoribosyltransferase (Q2NVF2; physiological direction right-to-left; by sequence model)
- Staphylococcus aureus (strain COL): xpt, Xanthine phosphoribosyltransferase (Q5HIQ9; by sequence model)
- Staphylococcus aureus (strain JH1): xpt, Xanthine phosphoribosyltransferase (A6TYN9; by sequence model)
- Staphylococcus aureus (strain JH9): xpt, Xanthine phosphoribosyltransferase (A5IPW7; by sequence model)
- Staphylococcus aureus (strain MRSA252): xpt, Xanthine phosphoribosyltransferase (Q6GJQ9; by sequence model)
- Staphylococcus aureus (strain MSSA476): xpt, Xanthine phosphoribosyltransferase (Q6GC84; by sequence model)
- Staphylococcus aureus (strain MW2): xpt, Xanthine phosphoribosyltransferase (Q7A1T6; by sequence model)
- Staphylococcus aureus (strain Mu3 / ATCC 700698): xpt, Xanthine phosphoribosyltransferase (A7WY89; by sequence model)
- Staphylococcus aureus (strain Mu50 / ATCC 700699): xpt, Xanthine phosphoribosyltransferase (Q99WJ1; by sequence model)
- Staphylococcus aureus (strain N315): xpt, Xanthine phosphoribosyltransferase (Q7A7I5; by sequence model)
- Staphylococcus aureus (strain NCTC 8325 / PS 47): xpt, Xanthine phosphoribosyltransferase (Q2G0Y9; by sequence model)
- Staphylococcus aureus (strain Newman): xpt, Xanthine phosphoribosyltransferase (A6QE68; by sequence model)
- Staphylococcus aureus (strain USA300 / TCH1516): xpt, Xanthine phosphoribosyltransferase (A8Z0Q8; by sequence model)
- Staphylococcus aureus (strain USA300): xpt, Xanthine phosphoribosyltransferase (Q2FJM8; by sequence model)
- Staphylococcus aureus (strain bovine RF122 / ET3-1): xpt, Xanthine phosphoribosyltransferase (Q2YVL8; by sequence model)
- Staphylococcus carnosus (strain TM300): xpt, Xanthine phosphoribosyltransferase (B9DM01; by sequence model)
- Staphylococcus epidermidis (strain ATCC 12228 / FDA PCI 1200): xpt, Xanthine phosphoribosyltransferase (Q8CQR0; by sequence model)
- Staphylococcus epidermidis (strain ATCC 35984 / DSM 28319 / BCRC 17069 / CCUG 31568 / BM 3577 / RP62A): xpt, Xanthine phosphoribosyltransferase (Q5HRX4; by sequence model)
- Staphylococcus haemolyticus (strain JCSC1435): xpt, Xanthine phosphoribosyltransferase (Q4L383; by sequence model)
- Staphylococcus saprophyticus subsp. saprophyticus (strain ATCC 15305 / DSM 20229 / NCIMB 8711 / NCTC 7292 / S-41): xpt, Xanthine phosphoribosyltransferase (Q49UU6; by sequence model)
- Streptococcus agalactiae serotype III (strain NEM316): xpt, Xanthine phosphoribosyltransferase (Q8E5B5; by sequence model)
- Streptococcus agalactiae serotype Ia (strain ATCC 27591 / A909 / CDC SS700): xpt, Xanthine phosphoribosyltransferase (Q3K111; by sequence model)
- Streptococcus agalactiae serotype V (strain ATCC BAA-611 / 2603 V/R): xpt, Xanthine phosphoribosyltransferase (Q8DZL5; by sequence model)
- Streptococcus equi subsp. equi (strain 4047): xpt, Xanthine phosphoribosyltransferase (C0MBC1; by sequence model)
- Streptococcus equi subsp. zooepidemicus (strain H70): xpt, Xanthine phosphoribosyltransferase (C0MF03; by sequence model)
- Streptococcus gordonii (strain Challis / ATCC 35105 / BCRC 15272 / CH1 / DL1 / V288): xpt, Xanthine phosphoribosyltransferase (A8AXD5; by sequence model)
- Streptococcus mitis: xpt, Xanthine phosphoribosyltransferase (Q9ZEE3)
- Streptococcus pneumoniae (strain 70585): xpt, Xanthine phosphoribosyltransferase (C1C9B2; by sequence model)
- Streptococcus pneumoniae (strain ATCC 700669 / Spain 23F-1): xpt, Xanthine phosphoribosyltransferase (B8ZN87; by sequence model)
- Streptococcus pneumoniae (strain ATCC BAA-255 / R6): xpt, Xanthine phosphoribosyltransferase (Q8DNL1; by sequence model)
- Streptococcus pneumoniae (strain CGSP14): xpt, Xanthine phosphoribosyltransferase (B2ISU6; by sequence model)
- Streptococcus pneumoniae (strain Hungary19A-6): xpt, Xanthine phosphoribosyltransferase (B1I857; by sequence model)
- Streptococcus pneumoniae (strain JJA): xpt, Xanthine phosphoribosyltransferase (C1CG72; by sequence model)
- Streptococcus pneumoniae (strain P1031): xpt, Xanthine phosphoribosyltransferase (C1CMF7; by sequence model)
- Streptococcus pneumoniae (strain Taiwan19F-14): xpt, Xanthine phosphoribosyltransferase (C1CT78; by sequence model)
- Streptococcus pneumoniae serotype 19F (strain G54): xpt, Xanthine phosphoribosyltransferase (B5E1V8; by sequence model)
- Streptococcus pneumoniae serotype 2 (strain D39 / NCTC 7466): xpt, Xanthine phosphoribosyltransferase (Q04IV9; by sequence model)
- Streptococcus pneumoniae serotype 4 (strain ATCC BAA-334 / TIGR4): xpt, Xanthine phosphoribosyltransferase (Q97P00; by sequence model)
- Streptococcus pyogenes serotype M1: xpt, Xanthine phosphoribosyltransferase (Q99ZQ0; by sequence model)
- Streptococcus pyogenes serotype M12 (strain MGAS2096): xpt, Xanthine phosphoribosyltransferase (Q1JBS4; by sequence model)
- Streptococcus pyogenes serotype M12 (strain MGAS9429): xpt, Xanthine phosphoribosyltransferase (Q1JLQ7; by sequence model)
- Streptococcus pyogenes serotype M18 (strain MGAS8232): xpt, Xanthine phosphoribosyltransferase (Q7CN84; by sequence model)
- Streptococcus pyogenes serotype M2 (strain MGAS10270): xpt, Xanthine phosphoribosyltransferase (Q1JGV7; by sequence model)
- Streptococcus pyogenes serotype M28 (strain MGAS6180): xpt, Xanthine phosphoribosyltransferase (Q48TL5; by sequence model)
- Streptococcus pyogenes serotype M3 (strain ATCC BAA-595 / MGAS315): xpt, Xanthine phosphoribosyltransferase (P0DH48; by sequence model)
- Streptococcus pyogenes serotype M3 (strain SSI-1): xpt, Xanthine phosphoribosyltransferase (P0DH49; by sequence model)
- Streptococcus pyogenes serotype M4 (strain MGAS10750): xpt, Xanthine phosphoribosyltransferase (Q1J6M6; by sequence model)
- Streptococcus pyogenes serotype M49 (strain NZ131): xpt, Xanthine phosphoribosyltransferase (B5XLI3; by sequence model)
- Streptococcus pyogenes serotype M5 (strain Manfredo): xpt, Xanthine phosphoribosyltransferase (A2REI4; by sequence model)
- Streptococcus pyogenes serotype M6 (strain ATCC BAA-946 / MGAS10394): xpt, Xanthine phosphoribosyltransferase (Q5XC74; by sequence model)
- Streptococcus sanguinis (strain SK36): xpt, Xanthine phosphoribosyltransferase (A3CMY9; by sequence model)
- Streptococcus thermophilus: xpt, Xanthine phosphoribosyltransferase (Q9AGS1; by sequence model)
- Streptococcus uberis (strain ATCC BAA-854 / 0140J): xpt, Xanthine phosphoribosyltransferase (B9DS40; by sequence model)
- Stutzerimonas stutzeri (strain A1501) (Pseudomonas stutzeri): xpt, Xanthine phosphoribosyltransferase (A4VGU2; by sequence model)
- Tritrichomonas foetus (Trichomonas foetus) (Tritrichomonas suis): HPT, Hypoxanthine-guanine-xanthine phosphoribosyltransferase (P51900; physiological direction right-to-left; by similarity)
- Vibrio atlanticus (strain LGP32) (Vibrio splendidus (strain Mel32)): gpt, Xanthine-guanine phosphoribosyltransferase (B7VJB5; physiological direction right-to-left; by sequence model)
- Vibrio campbellii (strain ATCC BAA-1116): gpt, Xanthine-guanine phosphoribosyltransferase (A7MWU9; physiological direction right-to-left; by sequence model)
- Vibrio cholerae serotype O1 (strain ATCC 39315 / El Tor Inaba N16961): gpt, Xanthine-guanine phosphoribosyltransferase (Q9KPT5; physiological direction right-to-left; by sequence model)
- Vibrio cholerae serotype O1 (strain ATCC 39541 / Classical Ogawa 395 / O395): gpt, Xanthine-guanine phosphoribosyltransferase (A5F5Y8; physiological direction right-to-left; by sequence model)
- Vibrio cholerae serotype O1 (strain M66-2): gpt, Xanthine-guanine phosphoribosyltransferase (C3LQ49; physiological direction right-to-left; by sequence model)
- Vibrio parahaemolyticus serotype O3:K6 (strain RIMD 2210633): gpt, Xanthine-guanine phosphoribosyltransferase (Q87RV3; physiological direction right-to-left; by sequence model)
- Vibrio vulnificus (strain CMCP6): gpt, Xanthine-guanine phosphoribosyltransferase (Q8DF90; physiological direction right-to-left; by sequence model)
- Vibrio vulnificus (strain YJ016): gpt, Xanthine-guanine phosphoribosyltransferase (Q7MN62; physiological direction right-to-left; by sequence model)
- Yersinia enterocolitica serotype O:8 / biotype 1B (strain NCTC 13174 / 8081): gpt, Xanthine-guanine phosphoribosyltransferase (A1JNY0; physiological direction right-to-left; by sequence model)
- Yersinia pestis: gpt, Xanthine-guanine phosphoribosyltransferase (Q8ZC05; physiological direction right-to-left; by sequence model)
- Yersinia pestis (strain Pestoides F): gpt, Xanthine-guanine phosphoribosyltransferase (A4TPK4; physiological direction right-to-left; by sequence model)
- Yersinia pestis bv. Antiqua (strain Angola): gpt, Xanthine-guanine phosphoribosyltransferase (A9R2X4; physiological direction right-to-left; by sequence model)
- Yersinia pestis bv. Antiqua (strain Antiqua): gpt, Xanthine-guanine phosphoribosyltransferase (Q1C4E3; physiological direction right-to-left; by sequence model)
- Yersinia pestis bv. Antiqua (strain Nepal516): gpt, Xanthine-guanine phosphoribosyltransferase (Q1CLD0; physiological direction right-to-left; by sequence model)
- Yersinia pseudotuberculosis serotype I (strain IP32953): gpt, Xanthine-guanine phosphoribosyltransferase (Q66DZ2; physiological direction right-to-left; by sequence model)
- Yersinia pseudotuberculosis serotype IB (strain PB1/+): gpt, Xanthine-guanine phosphoribosyltransferase (B2K658; physiological direction right-to-left; by sequence model)
- Yersinia pseudotuberculosis serotype O:1b (strain IP 31758): gpt, Xanthine-guanine phosphoribosyltransferase (A7FLI5; physiological direction right-to-left; by sequence model)
- Yersinia pseudotuberculosis serotype O:3 (strain YPIII): gpt, Xanthine-guanine phosphoribosyltransferase (B1JIH6; physiological direction right-to-left; by sequence model)

Literature: PMID:10545171
